Regulator: Cullin 7-RBX1-Skp1
Type: complex
Organism: Homo sapiens
Identifier: SIGNOR-C528
Members: RBX1, SKP1, CUL7

Targets:
- Cullin 7-RBX1-Skp1 (complex) destabilizes CCND1 by polyubiquitination; target modified by phosphorylation:Thr286. PMID 17205132
- Cullin 7-RBX1-Skp1 (complex) destabilizes IRS1 by polyubiquitination. PMID 23142081
- Cullin 7-RBX1-Skp1 (complex) destabilizes AICDA by ubiquitination. PMID 31092637
- Cullin 7-RBX1-Skp1 (complex) destabilizes NCOA3 by ubiquitination. PMID 25278611